Proposed CD38-dependent mechanisms of hyperprogression
IFN-γ and CD38 in Hyperprogressive Cancer Development. Stefania Angelicola, et al. Cancers (Basel). 2021 Jan;13(2):309. PMC7830527, F3

Proposed CD38-dependent mechanisms of hyperprogression. The upregulation and activation of CD38 after IC blockade therapy, together with the action of enzymes that catabolize ATP and ADP (not shown), lead to the release of adenosine into the tumor microenvironment. The activation of ADORA2a receptors on tumor cells by adenosine leads to the blockade of the IFN-γ pathway, making the tumor cell resistant to cytotoxic IFN-γ action, as well as the activation of oncogenic pathways, such as the JNK signaling pathway, which leads to the downregulation of p53. The action of adenosine also increases Treg cells and the polarization of M2 macrophages in the tumor microenvironment. CD38 also promotes the activation of AICD after the hyperactivation of tumor-specific CD8+ T cells by ICI therapy, and induces the expression of FasL on T cells. CD38 also induces the release of Angiopoietin-2 from endothelial cells, leading to increased angiogenesis, PD-L1 expression on M2-like macrophages and enhanced tumor invasion. Finally, CD38 induces the expression of HIF-1α in tumor cells, which can, in turn, induce the production of VEGF and IGF factors. VEGF can establish paracrine signaling, promoting the recruitment of Treg cells, and autocrine signaling on tumor cells by binding VEGFR2, promoting tumorigenesis and invasion. The polymorphisms rs1870377 A/T and A/A may make this binding stronger. HIF-1α can also induce the expression of IGF-pathway components, leading to autocrine signaling that results in tumor growth and survival. ANGPT2: Angiopoietin 2; IGF: insulin-like growth factor; IGF-1R: IGF-1 receptor; VEGFR2*P: VEGFR2 receptor with rs1870377 A/T or A/A polymorphisms.

Automatic matches of the figure's words to Homo sapiens gene names (unchecked): ADORA2A, UNK, HIF1A, CD38, IGF1R, IGF1, IGF2, ANGPT2
